Pathway figure: Coronaviral Inhibitors of the Nucleocapsid Protein Identified In Silico and In Vitro from a Large Natural Product Library
Paper: Potential Coronaviral Inhibitors of the Nucleocapsid Protein Identified In Silico and In Vitro from a Large Natural Product Library. Alexandra Pohler, et al. Pharmaceuticals (Basel). 2022 Sep;15(9):1046. PMC9503946, F10
Automatic matches of the figure's words to Homo sapiens gene names (unchecked): MAVS, RIPK1, TRIM25, CP, CXCL8

Caption: SARS-CoV-2-related signaling pathways in host cells. Green: NP-regulated pathway. Orange: Inflammasome pathway. Red: Connection of NF-κB to NP-regulated and inflammasome pathways.
